Penicillin-binding protein 1C (pbpC, b2519, UniProt P76577); also called PBP-1c, PBP1c, Penicillin-insensitive transglycosylase, Peptidoglycan TGase, Transpeptidase-like module

Organism: Escherichia coli K-12 MG1655
EC: 2.4.99.28
Location: Cell inner membrane; Single-pass type II membrane protein
General function: Involved in catalytic activity
Specific function: Cell wall formation. The enzyme has a penicillin- insensitive transglycosylase N-terminal domain (formation of linear glycan strands) and a transpeptidase C-terminal domain which may not be functional

Reactions:
2 lipid II(A) => Undecaprenyl diphosphate + Hydrogen ion + a peptidoglycan dimer (meso-diaminopimelate containing)
Undecaprenyl-diphospho-N-acetylmuramoyl-(N-acetylglucosamine)-L-alanyl-D-glutamyl-meso-2,6-diaminopimeloyl-D-alanyl-D-alanine + two linked disacharide pentapeptide murein units (uncrosslinked, middle of chain) => Hydrogen ion + Undecaprenyl diphosphate + three linked disacharide pentapeptide murein units (uncrosslinked, middle of chain)

Metabolites:
Hydrogen ion; lipid II(A); N-Acetylmuramoyl-L-alanyl-D-glutamyl-L-lysyl-D-alanyl-D-alanine-diphosphoundecaprenyl-N-acetylglucosamine; Undecaprenyl diphosphate; Undecaprenyl-diphospho-N-acetylmuramoyl-(N-acetylglucosamine)-L-alanyl-D-glutaminyl-meso-2,6-diaminopimeloyl-D-alanyl-D-alanine; Undecaprenyl-diphospho-N-acetylmuramoyl-(N-acetylglucosamine)-L-alanyl-D-glutamyl-meso-2,6-diaminopimeloyl-D-alanyl-D-alanine

Gene Ontology:
Component: cell part; cell wall; external encapsulating structure; peptidoglycan-based cell wall
Function: binding; catalytic activity; drug binding; penicillin binding
Process: aminoglycan metabolic process; carbohydrate metabolic process; cell wall biogenesis; cell wall organization or biogenesis; cellular cell wall organization or biogenesis; cellular component organization or biogenesis; glycosaminoglycan metabolic process; metabolic process; peptidoglycan biosynthetic process; peptidoglycan metabolic process; peptidoglycan-based cell wall biogenesis; polysaccharide metabolic process; primary metabolic process

References:
PMID 9278503, PMID 9841666, PMID 16738553, PMID 10542235, PMID 9205837